# cinnamyl-alcohol dehydrogenase
KEGG ortholog K00083
Symbol: CAD
EC: 1.1.1.195

Reactions catalysed:
  Coniferyl alcohol + NADP+ <=> Coniferyl aldehyde + NADPH + H+ (R02593)
  Sinapyl alcohol + NADP+ <=> Sinapoyl aldehyde + NADPH + H+ (R03918)
  5-Hydroxyconiferaldehyde + NADPH + H+ <=> 5-Hydroxyconiferyl alcohol + NADP+ (R06570)
  Caffeic aldehyde + NADPH + H+ <=> Caffeyl alcohol + NADP+ (R06571)
  4-Hydroxycinnamyl aldehyde + NADPH + H+ <=> 4-Coumaryl alcohol + NADP+ (R07437)

Pathways:
  Phenylpropanoid biosynthesis (map00940)
  Metabolic pathways (map01100)
  Biosynthesis of secondary metabolites (map01110)

Modules:
  Monolignol biosynthesis, phenylalanine/tyrosine => monolignol (M00039)

Functional classification:
  Enzymes > 1. Oxidoreductases > 1.1  Acting on the CH-OH group of donors > 1.1.1  With NAD+ or NADP+ as acceptor > 1.1.1.195  cinnamyl-alcohol dehydrogenase

Genes in model organisms:
  Arabidopsis thaliana (thale cress): CAD1, CAD2, CAD3, ATCAD4, CAD5, CAD6, ELI3-1, ELI3-2, CAD9
  Oryza sativa japonica (Japanese rice): CAD, CAD6, CAD7, CAD8A, CAD8B, CAD8D, CAD1, CAD3, 4350952, CAD9, 9267509, CAD8C

Cross-references:
  GO: 0045551

References:
  Kim SJ et al. Functional reclassification of the putative cinnamyl alcohol dehydrogenase multigene family in Arabidopsis. Proc Natl Acad Sci U S A 101:1455-60 (2004) doi:10.1073/pnas.0307987100
  Sibout R et al. CINNAMYL ALCOHOL DEHYDROGENASE-C and -D are the primary genes involved in lignin biosynthesis in the floral stem of Arabidopsis. Plant Cell 17:2059-76 (2005) doi:10.1105/tpc.105.030767
